Epigenome association study for DNA methylation biomarkers in buccal and monocyte cells for female rheumatoid arthritis
Epigenome association study for DNA methylation biomarkers in buccal and monocyte cells for female rheumatoid arthritis. Gary Craig, et al. Sci Rep. 2021;11:23789. PMC8664902, F6

DMR associated genes from the current study were compared to genes associated with arthritis in the published literature using Pathway Studio software (Elsevier, Inc.). Those that were in common are depicted. (a) Combined CC and AA all buccal RA DMR associated gene disease correlations. (b) Caucasian monocyte RA DMR associated gene disease correlations. The gene function symbol index inset.

Automatic matches of the figure's words to Homo sapiens gene names (unchecked): SNAP47, ACLY, HSPG2, STK11, SLC23A2, KCNQ2, CDH2, NRAS, EMP2, PHLPP1, MIR194-1, PVT1, MIR1207, GPX4, LTBP1, NPC2, FOLR2, ADORA2A, PTPRK, PPARD, BCL2, EYA4, CABIN1, SPOCK3, NOTCH1, PTPRS, HIF1A, CTSS, UCN, SIRT1, FOXO1, NPPC, PRKN, FGF8, FURIN, CD300A, SSR1, FLT1, ZBTB16, SUMO2, MSR1, NBL1, U2AF1, KHSRP, KCNMA1, ZNF7, TANK, NLRP6, CD83, NFATC1, HCN2, KCNQ3, SLC20A2, SLIT3, RXRA, CACNA1A, MAPT, MIR595, RRM2, MIR573, ATIC, TBX1, TIRAP
